Relations of Homo sapiens KLF1 in Comparative Toxicogenomics Database, through Pathway Commons

KLF1 is affected by MeIQx [PMID 20816883]; Resveratrol [PMID 23557933]; benzo[a]pyrene [PMID 27901495]; bisphenol A [PMID 31715268, 32145629]; cadmium atom [PMID 35301059]; hydrogen peroxide [PMID 18951874]; pomalidomide [PMID 15292067]; triclosan [PMID 30510588]; valproic acid [PMID 29154799].